Kinetic measurements of one enzymatic reaction
Escherichia coli: UDP-N-acetylmuramoyl-tripeptide---D-alanyl-D-alanine ligase (EC 6.3.2.10), murF (P11880). Source: Molecular basis for vancomycin resistance in Enterococcus faecium BM4147: biosynthesis of a depsipeptide peptidoglycan precursor by vancomycin resistance proteins VanH and VanA (PMID 1931965).
  - forward direction; recombinant; pH 8.6, 37 °C; concentration(ATP) 0.001 M, concentration(D-Alanyl-D-2-hydroxybutanoate) 5e-05 to 0.02 M, Km(D-Alanyl-D-2-hydroxybutanoate) 0.0026 M, kcat 9.167 s^-1, concentration(UDP-N-acetylmuramoyl-L-alanyl-D-gamma-glutamyl-meso-2,6-diaminopimelate) 2.5e-05 M, kcat/Km(D-Alanyl-D-2-hydroxybutanoate) 3500 M^-1 s^-1

Reaction: ATP + D-Alanyl-D-2-hydroxybutanoate + UDP-N-acetylmuramoyl-L-alanyl-D-gamma-glutamyl-meso-2,6-diaminopimelate <-> ADP + Phosphate + UDP-N-acetylmuramoyl-L-alanyl-D-glutamyl-6-carboxy-L-lysyl-D-alanyl-D-2-hydroxybutanoate (SABIO-RK)